diphenylcarboxylate
Homo sapiens, Comparative Toxicogenomics Database, MeSH C062963

Diphenylcarboxylate results in increased expression of mRNA:
- ATF3, CXCL8, GCLM (PMID 27965148)

Diphenylcarboxylate results in increased expression of protein:
- CD86 (PMID 19665512)
- CXCL8 (PMID 25617811)

Diphenylcarboxylate results in decreased expression of protein:
- CXCL14 (PMID 31734321)

Effects on cell and tissue processes:
- diphenylcarboxylate results in increased cellular response to xenobiotic stimulus, in Skin, Cells, Cultured (PMID 33301901)
- [diphenylcarboxylate results in increased cellular response to xenobiotic stimulus] which results in increased regulation of DNA-templated transcription, in Skin, Cells, Cultured (PMID 33301901)
- diphenylcarboxylate results in increased positive regulation of transcription from RNA polymerase II promoter in response to oxidative stress, in Keratinocytes, Cell Line (PMID 32335162)
